Structural and mechanistic insights into the bifunctional HISN2 enzyme catalyzing the second and third steps of histidine biosynthesis in plants
Structural and mechanistic insights into the bifunctional HISN2 enzyme catalyzing the second and third steps of histidine biosynthesis in plants. Wojciech Witek, et al. Sci Rep. 2021;11:9647. PMC8102479, F1

Organization of the histidine biosynthetic pathway (HBP) in plants, yeast, and bacteria. The large bracket marks the pathway fragment catalyzed by the PRA-PH and PRA-CH domains of MtHISN2. Hydrolyzed groups by the PRA-PH and PRA-CH domains are highlighted by blue and yellow, respectively. The dotted line illustrates the feedback inhibition.
